A biochemical reaction

## Equation
L-Rhamnonate <=> 2-Dehydro-3-deoxy-L-rhamnonate + H2O

## Compounds
  H2O (C00001, H2O)
  L-Rhamnonate (C01934, C6H12O6)
  2-Dehydro-3-deoxy-L-rhamnonate (C03979, C6H10O5)

## Substrate-product pairs
  L-Rhamnonate / 2-Dehydro-3-deoxy-L-rhamnonate (RC00543)

## Pathways
  Fructose and mannose metabolism (map00051)
  Metabolic pathways (map01100)
  Microbial metabolism in diverse environments (map01120)

The reaction described above: L-rhamnonate hydro-lyase
KEGG reaction R03774

## Enzymes
  L-rhamnonate dehydratase (EC 4.2.1.90)

## Orthologs
  L-rhamnonate dehydratase (LRA3, rhmD, K12661): E. coli rhmD

## Cross-references
  RHEA: 23083
